Organism: Chromobacterium violaceum (strain ATCC 12472 / DSM 30191 / JCM 1249 / CCUG 213 / NBRC 12614 / NCIMB 9131 / NCTC 9757 / MK)

Member: 8-amino-7-oxononanoate synthase, gene bioF (CV_4380), UniProt Q7NPW2, EC 2.3.1.47
  6-carboxyhexanoyl-[ACP] + L-alanine + H(+) = (8S)-8-amino-7-oxononanoate + holo-[ACP] + CO2 [RHEA:42288]
  Cofactors: pyridoxal 5'-phosphate
  Evidence for the pathway: by sequence model
Member: Pimeloyl-[acyl-carrier protein] methyl ester esterase, gene bioH (CV_4377), UniProt Q7NPW5, EC 3.1.1.85
  6-carboxyhexanoyl-[ACP] methyl ester + H2O = 6-carboxyhexanoyl-[ACP] + methanol + H(+) [RHEA:42700]
  Location: Cytoplasm
  Evidence for the pathway: by sequence model

Sub-pathway: biotin from 7,8-diaminononanoate
Step 2 of 2: Biotin synthase, gene bioB (CV_4381), UniProt Q7NPW1, EC 2.8.1.6
  (4R,5S)-dethiobiotin + (sulfur carrier)-SH + 2 reduced [2Fe-2S]-[ferredoxin] + 2 S-adenosyl-L-methionine = (sulfur carrier)-H + biotin + 2 5'-deoxyadenosine + 2 L-methionine + 2 oxidized [2Fe-2S]-[ferredoxin] [RHEA:22060]
  Cofactors: [4Fe-4S] cluster, [2Fe-2S] cluster
  Evidence for the pathway: by sequence model

Pathway: biotin biosynthesis (cofactor biosynthesis) in Chromobacterium violaceum (strain ATCC 12472 / DSM 30191 / JCM 1249 / CCUG 213 / NBRC 12614 / NCIMB 9131 / NCTC 9757 / MK).
